Candidate Homo sapiens genes, from OCR of the figure and alias matching: LCK, PLCG1, GRB2, LAT, CD4

Caption: Membrane proximal intracellular signals at the IS versus the HIV VS. The interaction of TCR with its cognate pMHC complex triggers intracellular signaling events that lead to full T cell activation. The TCR proximal signals known to be activated at the IS are shown in the left diagram. Upon TCR engagement, Lck is activated and phosphorylates the TCR ITAMs. ZAP-70 is then recruited to the TCR ITAMs and phosphorylates LAT and SLP76. SLP76 subsequently recruits PLCγ-1 and other signaling molecules including Itk, Grb2, GADS, Nck and Vav. PLCγ-1 cleaves PIP2 to IP3 and DAG; IP3 triggers calcium influx while DAG activates PKCθ and the MAPK/Erk pathway. The signaling propagates downwards to activate transcriptions factors that alter gene transcription such as NF-κB and NFAT. The interaction of CD4 T cells with HIV-1 gp120 also triggers activation of some components of the TCR signaling machinery. The membrane proximal signals currently known to be activated at the VS in the planar bilayer experiments are shown in the right diagram.
Paper: HIV-1 Virological Synapse is not Simply a Copycat of the Immunological Synapse. Gaia Vasiliver-Shamis, et al. Viruses. 2010 May;2(5):1239-1260. PMC2947835, F2
Pathway figure: Membrane proximal intracellular signals at the IS versus the HIV VS
